One subsystem of Bordbar2011_TissueSpecific-Hepatocyte_MetabolicNetwork (BioModels MODEL1111070001), a genome-scale metabolic model of Homo sapiens: 45 reactions and 20 genes.

1. 2-oxoadipate shuttle (cytosol/mitochondria)
   2-Oxoadipate [cytoplasm] + 2-Oxoglutarate [mitochondrion] <-> 2-Oxoglutarate [cytoplasm] + 2-Oxoadipate [mitochondrion]
   Genes: NM_030631.1

2. malate-alphaketoglutarate transporter
   L-Malate [cytoplasm] + 2-Oxoglutarate [mitochondrion] <-> 2-Oxoglutarate [cytoplasm] + L-Malate [mitochondrion]
   Genes: NM_003562.3

3. citrate transport, mitochondrial
   Citrate [cytoplasm] + H+ [cytoplasm] + L-Malate [mitochondrion] <-> L-Malate [cytoplasm] + Citrate [mitochondrion] + H+ [mitochondrion]
   Genes: NM_005984.1

4. malate oxaloacetate shuttle, mitochondrial
   Oxaloacetate [cytoplasm] + L-Malate [mitochondrion] <-> L-Malate [cytoplasm] + Oxaloacetate [mitochondrion]

5. Malate:sulfite antiport, mitochondrial
   L-Malate [cytoplasm] + Sulfite [mitochondrion] <-> Sulfite [cytoplasm] + L-Malate [mitochondrion]
   Genes: NM_012140.3

6. malate transport, mitochondrial
   L-Malate [cytoplasm] + Phosphate [mitochondrion] <-> Phosphate [cytoplasm] + L-Malate [mitochondrion]
   Genes: NM_012140.3

7. cysteinesulfinate-aspartate mitochondrial shuttle
   L-Glutamate [cytoplasm] + H+ [cytoplasm] + 3-Sulfino-L-alanine [mitochondrion] -> 3-Sulfino-L-alanine [cytoplasm] + L-Glutamate [mitochondrion] + H+ [mitochondrion]
   Genes: NM_014251.2 or NM_003705.2

8. cysteinesulfinate-aspartate mitochondrial shuttle
   L-Aspartate [cytoplasm] + 3-Sulfino-L-alanine [mitochondrion] <-> 3-Sulfino-L-alanine [cytoplasm] + L-Aspartate [mitochondrion]
   Genes: NM_014251.2 or NM_003705.2

9. glutamate aspartate carrier, cytosolic/mitochondrial
   L-Glutamate [cytoplasm] + H+ [cytoplasm] + L-Aspartate [mitochondrion] -> L-Aspartate [cytoplasm] + L-Glutamate [mitochondrion] + H+ [mitochondrion]
   Genes: NM_014251.2 or NM_003705.2

10. L-glutamate reversible transport via proton symport, mitochondrial
   L-Glutamate [cytoplasm] + H+ [cytoplasm] <-> L-Glutamate [mitochondrion] + H+ [mitochondrion]
   Genes: NM_024698.4 or NM_031481.1

11. 4-aminobutanoate mitochondrial transport via diffusion
   4-Aminobutanoate [cytoplasm] <-> 4-Aminobutanoate [mitochondrion]

12. 5-Amino-4-oxopentanoate mitochondrial transport
   5-Amino-4-oxopentanoate [cytoplasm] <-> 5-Amino-4-oxopentanoate [mitochondrion]

13. Aminoacetone transport (mitochondrial)
   Aminoacetone [mitochondrion] -> Aminoacetone [cytoplasm]

14. acetoacetate transport via proton symport, mitochondrial
   Acetoacetate [cytoplasm] + H+ [cytoplasm] <-> Acetoacetate [mitochondrion] + H+ [mitochondrion]
   Genes: NM_003051.3

15. acetate mitochondrial transport via proton symport
   Acetate [cytoplasm] + H+ [cytoplasm] <-> Acetate [mitochondrion] + H+ [mitochondrion]

16. alphaketobutyrate transport (mitochondrial)
   2-Oxobutanoate [mitochondrion] <-> 2-Oxobutanoate [cytoplasm]

17. ATP/ADP transport, mitochondrial
   ADP [cytoplasm] + ATP [mitochondrion] <-> ATP [cytoplasm] + ADP [mitochondrion]
   Genes: NM_001151.2 or NM_001636.1 or NM_001152.1

18. cardiolipin reversible transport, mitochondria, hepatocyte
   cardiolipin, hepatocyte [mitochondrion] <-> cardiolipin, hepatocyte [cytoplasm]

19. CO2 transport (diffusion), mitochondrial
   CO2 [cytoplasm] <-> CO2 [mitochondrion]

20. carnitine O-acetyltransferase
   O-Acetylcarnitine [cytoplasm] + L-Carnitine [cytoplasm] <-> O-Acetylcarnitine [mitochondrion] + L-Carnitine [mitochondrion]

21. iron (II) transport
   Fe2+ [cytoplasm] <-> Fe2+ [mitochondrion]
   Genes: NM_031212.2 or NM_016612.2

22. fumarate transport, mitochondrial
   Fumarate [cytoplasm] + Phosphate [mitochondrion] <-> Phosphate [cytoplasm] + Fumarate [mitochondrion]
   Genes: NM_012140.3

23. glycerol-3-phosphate transport, mitochondrial
   sn-Glycerol 3-phosphate [cytoplasm] <-> sn-Glycerol 3-phosphate [mitochondrion]

24. Glutamine transport, proton coupled, mitochondria
   L-Glutamine [cytoplasm] + H+ [cytoplasm] <-> L-Glutamine [mitochondrion] + H+ [mitochondrion]

25. glycine passive transport to mitochondria
   Glycine [cytoplasm] <-> Glycine [mitochondrion]

26. hydrogen peroxide mitochondrial transport
   Hydrogen peroxide [cytoplasm] <-> Hydrogen peroxide [mitochondrion]

27. H2O transport, mitochondrial
   H2O [cytoplasm] <-> H2O [mitochondrion]
   Genes: NM_001169.2

28. (R)-3-Hydroxybutanoate mitochondrial transport via H+ symport
   (R)-3-Hydroxybutanoate [cytoplasm] + H+ [cytoplasm] <-> (R)-3-Hydroxybutanoate [mitochondrion] + H+ [mitochondrion]
   Genes: NM_003051.3

29. Hydroxymethylglutaryl-CoA reversible mitochondrial transport
   Hydroxymethylglutaryl-CoA [cytoplasm] <-> Hydroxymethylglutaryl-CoA [mitochondrion]

30. Isoleucine mitochondrial transport
   L-Isoleucine [cytoplasm] <-> L-Isoleucine [mitochondrion]

31. Leucine transport, Homo Sapiens mitochondria
   L-Leucine [cytoplasm] <-> L-Leucine [mitochondrion]

32. Lysine mitochondrial transport via ornithine carrier
   L-Lysine [cytoplasm] + H+ [mitochondrion] <-> H+ [cytoplasm] + L-Lysine [mitochondrion]
   Genes: NM_014252.2 or NM_031947.2

33. NH3 mitochondrial transport
   Ammonium [cytoplasm] <-> Ammonium [mitochondrion]

34. O2 transport (diffusion)
   O2 [cytoplasm] <-> O2 [mitochondrion]

35. Ornithine/citrulline antiport, mitocondiral
   L-Ornithine [cytoplasm] + L-Citrulline [mitochondrion] + H+ [mitochondrion] <-> L-Citrulline [cytoplasm] + H+ [cytoplasm] + L-Ornithine [mitochondrion]
   Genes: NM_031947.2 or NM_014252.2

36. ornithine transport, mitochondrial
   L-Ornithine [cytoplasm] + H+ [mitochondrion] <-> H+ [cytoplasm] + L-Ornithine [mitochondrion]
   Genes: NM_031947.2 or NM_014252.2

37. phosphatidate reversible transport, mitochondrial, hepatocyte
   Phosphatidate, Hepatocyte [cytoplasm] <-> Phosphatidate, Hepatocyte [mitochondrion]

38. Heme transport to cytosol
   Protoheme [mitochondrion] <-> Protoheme [cytoplasm]

39. phosphate transporter, mitochondrial
   H+ [cytoplasm] + Phosphate [cytoplasm] <-> H+ [mitochondrion] + Phosphate [mitochondrion]
   Genes: NM_213611.1 or NM_005888.2 or NM_002635.2

40. protoporphyrin transport, mitochondrial
   Protoporphyrin [mitochondrion] <-> Protoporphyrin [cytoplasm]
   Genes: NM_003562.3

41. L-proline transport, diffusion, mitochondrial
   L-Proline [cytoplasm] <-> L-Proline [mitochondrion]

42. lipid, flip-flop intracellular transport
   3alpha,7alpha,12alpha-Trihydroxy-5beta-cholestanoate [mitochondrion] <-> 3alpha,7alpha,12alpha-Trihydroxy-5beta-cholestanoate [cytoplasm]

43. 5,6,7,8-Tetrahydrofolate transport, diffusion, mitochondrial
   5,6,7,8-Tetrahydrofolate [cytoplasm] <-> 5,6,7,8-Tetrahydrofolate [mitochondrion]

44. Valine transport, Homo Sapiens passive diffusion
   L-Valine [cytoplasm] <-> L-Valine [mitochondrion]

45. lipid, flip-flop intracellular transport
   3alpha,7alpha,12alpha-Trihydroxy-5beta-cholestane [cytoplasm] <-> 3alpha,7alpha,12alpha-Trihydroxy-5beta-cholestane [mitochondrion]

Subsystem: Transport, Mitochondrial